Possible Homo sapiens genes, matched automatically to the figure's text: LRP5, LRP6, DVL1, GSK3B, CTNNB1, TCF4

Caption: Role of p38 MAPK in Wnt signaling. Wnt pathway activation leads to β-catenin accumulation, which enables β-catenin to translocate and initiate the transcription of target genes. p38 participates in the regulation of β-catenin accumulation by targeting different steps of the Wnt signaling. Wnt can activate p38 through Disheveled (Dvl) proteins and at the same time also inactivate GSK3β allowing β-catenin to accumulate. Activated p38 can reinforce GSK3β inhibition therefore increasing cytoplasmic β-catenin. Moreover, effects of p38 phosphorylation on MEF2 also enhance β-catenin nuclear accumulation. p38 also exerts negative effects on Wnt signaling since DKK-1 expression (a Wnt inhibitor) relies on p38 activation.
Paper: p38 MAPK Signaling in Osteoblast Differentiation. Eddie Rodríguez-Carballo, et al. Front Cell Dev Biol. 2016;4:40. PMC4858538, F4
Pathway figure: Role of p38 MAPK in Wnt signaling
